MNXR109380: quinoline-4-carboxylate:acceptor 2-oxidoreductase (hydroxylating)

Reaction: Reduced acceptor + 2-oxo-1,2-dihydroquinoline-4-carboxylate = quinoline-4-carboxylate + Acceptor + H2O
Not balanced or not checked.
Compounds:
- Reduced acceptor (MNXM1102419; keggC:C00030)
- 2-oxo-1,2-dihydroquinoline-4-carboxylate (MNXM4301; chebi:58878), C10H6NO3, charge -1, SMILES O=C1C=C(C(=O)[O-])C2=C(C=CC=C2)N1
- quinoline-4-carboxylate (MNXM4097; chebi:58440), C10H6NO2, charge -1, SMILES O=C([O-])C1=C2C=CC=CC2=NC=C1
- Acceptor (MNXM8975; keggC:C00028)
- H2O (WATER; mnx:WATER), H2O, charge 0, SMILES [H]O[H]
EC numbers: 1.3.99.19 (quinoline-4-carboxylate 2-oxidoreductase)

The same reaction in each source database:
- KEGG R05183 (quinoline-4-carboxylate:acceptor 2-oxidoreductase (hydroxylating)): 4-Quinolinecarboxylic acid + Acceptor + H2O <=> 2-Oxo-1,2-dihydroquinoline-4-carboxylate + Reduced acceptor
